Peptidyl-diphthamide biosynthesis in Scheffersomyces stipitis (strain ATCC 58785 / CBS 6054 / NBRC 10063 / NRRL Y-11545) (Yeast) (Pichia stipitis)

Class: Protein modification

Member: NADH-cytochrome b5 reductase 1, gene CBR1, UniProt A3GF86, EC 1.6.2.2
  2 Fe(III)-[cytochrome b5] + NADH = 2 Fe(II)-[cytochrome b5] + NAD(+) + H(+) [RHEA:46680]
  2 Fe(3+)-[Dph3] + NADH => 2 Fe(2+)-[Dph3] + NAD(+) + H(+) [RHEA:71231]
  Cofactors: FAD
  Location: Mitochondrion outer membrane; Single-pass membrane protein
  Evidence for the pathway: by similarity
